# GTP binding protein overexpressed in skeletal muscle
KEGG ortholog K07846
Symbol: GEM

## Functional classification
* KEGG Orthology (KO) > Brite Hierarchies > Protein families: signaling and cellular processes > GTP-binding proteins
* GTP-binding proteins > Small (monomeric) G-proteins > Ras Family > Rad/Gem/Kir [OT]

## Genes in model organisms
* Homo sapiens (human): GEM
* Mus musculus (house mouse): Gem
* Rattus norvegicus (rat): Gem
* Danio rerio (zebrafish): gem

## References
* Maguire J et al. Gem: an induced, immediate early protein belonging to the Ras family. Science 265:241-4 (1994) PMID:7912851
